Pathway figure: CCN2 Is Required for the TGFB Induced Activation of Smad1 - Erk1/2 Signaling Network
Paper: CCN2 Is Required for the TGF-β Induced Activation of Smad1 - Erk1/2 Signaling Network. Sashidhar S. Nakerakanti, et al. PLoS One. 2011;6(7):e21911. PMC3132735, F7
Automatic matches of the figure's words to Homo sapiens gene names (unchecked): CCN2, SRC, SMAD1, ETS1, FLI1

Caption: See text for details.
